Pathway figure: Transcriptome and Coexpression Network Analyses Provide In-Sights into the Molecular Mechanisms of Hydrogen Cyanide Synthesis during Seed Development in Common Vetch (Vicia sativa L.)
Paper: Transcriptome and Coexpression Network Analyses Provide In-Sights into the Molecular Mechanisms of Hydrogen Cyanide Synthesis during Seed Development in Common Vetch (Vicia sativa L.). Mingyu Li, et al. Int J Mol Sci. 2022 Feb;23(4):2275. PMC8878228, F7

Caption: Synthesis pathway and regulation of HCN in common vetch. Above the black dashed line is the process of vicianin biosynthesis, and below the black dashed line is the process of vicianin cyanogenesis to produce HCN. CYP79, CYP71A: Cytochrome P450 enzymes; UGT85B1: UDP-glycosyltransferase.
